EIF6: innate immunity interactions
Curated in InnateDB. Organism: Homo sapiens.

- RNF2 (RING1B) physically associates with EIF6 (physical association). coimmunoprecipitation, epithelial cell, prostate gland, PMID 24457600